Relations of Homo sapiens NACA2 in Comparative Toxicogenomics Database, through Pathway Commons
This database curates links between chemicals and genes. Its gene-to-gene pairs are inferred by rule, often only because both genes are linked to the same chemical, so the cited papers may not show a direct effect.

NACA2 is affected by CGP 52608 [PMID 28238834]; Delta(9)-tetrahydrocannabinol [PMID 29691375]; aflatoxin B1 [PMID 27153756].
NACA2 is in a complex with RORA.